A biochemical reaction

Equation
(3R)-3-Hydroxydecanoyl-[acyl-carrier protein] <=> cis-Dec-3-enoyl-[acp] + H2O

Compounds
  H2O (C00001, H2O)
  cis-Dec-3-enoyl-[acp] (C04180, C10H17OSR)
  (3R)-3-Hydroxydecanoyl-[acyl-carrier protein] (C04619, C10H19O2SR)

Substrate-product pairs
  cis-Dec-3-enoyl-[acp] / (3R)-3-Hydroxydecanoyl-[acyl-carrier protein] (RC00785)

Name of this reaction: (3R)-3-hydroxydecanoyl-[acyl-carrier protein] hydro-lyase
KEGG reaction R04416
